autism-like behavior
Key event 2209, AOP-Wiki

Level of organisation: Individual
Upstream events: Decrease of neuronal network function

Part of:
- Estrogen antagonism leading to increased risk of autism-like behavior (AOP 522, as adverse outcome)